MNXR195816: 2,3-Dihydroxy-4'-chlorobiphenyl:oxygen 1,2-oxidoreductase (decyclizing)

Reaction: 2-Hydroxy-6-oxo-6-(4'-chlorophenyl)-hexa-2,4-dienoate + H(+) = 4'-chlorobiphenyl-2,3-diol + O2
Mass and charge balanced.
Compounds:
- 2-Hydroxy-6-oxo-6-(4'-chlorophenyl)-hexa-2,4-dienoate (MNXM1364473; seedM:cpd03993), C12H8ClO4, charge -1, SMILES O=C([O-])C(=O)C=CCC(=O)C1=CC=C(Cl)C=C1
- H(+) (MNXM1; mnx:PROTON), H, charge 1, SMILES [H+]
- 4'-chlorobiphenyl-2,3-diol (MNXM6854; chebi:28979), C12H9ClO2, charge 0, SMILES OC1=CC=CC(C2=CC=C(Cl)C=C2)=C1O
- O2 (MNXM735438; chebi:15379), O2, charge 0, SMILES O=O
EC numbers: 1.13.11.39 (biphenyl-2,3-diol 1,2-dioxygenase)

The same reaction in each source database:
- ModelSEED rxn03559 (2,3-Dihydroxy-4'-chlorobiphenyl:oxygen 1,2-oxidoreductase (decyclizing); (decyclizing); 2,3-Dihydroxy-4'-chlorobiphenyl:oxygen 1,2-oxidoreductase; R05245): O2 + 2,3-Dihydroxy-4'-chlorobiphenyl = H+ + 2-Hydroxy-6-oxo-6-(4'-chlorophenyl)-hexa-2,4-dienoate
